ModelSEED biochemistry: EC 6.3.4

75 reactions.

ATP + Formate + AICAR <=> ADP + Phosphate + FAICAR
  5-formaminoimidazole-4-carboxamide-1-beta-D-ribofuranosyl 5'-monophosphate synthetase, rxn04784; EC 6.3.4.-, 6.3.4.23; KEGG R06975; MetaCyc RXN-10066; BiGG AICART2; Rhea 24836, 24837, 24838, 24839; also called 5'-monophosphate synthetase; 5-formaminoimidazole-4-carboxamide-1-beta-D-ribofuranosyl; FICAR synthetase; formate:5-amino-1-(5-phospho-D-ribosyl)imidazole-4-carboxamide ligase (ADP-forming)
GTP + L-Aspartate + [(1R,2R,3S,4S)-4-{5-cyano-4-oxo-3H-pyrrolo[2,3-d]pyrimidin-7-yl}-2,3-dihydroxycyclopentyl]methyl phosphate <=> Phosphate + GDP + H+ + 2-({5-cyano-7-[(1S,2S,3R,4R)-2,3-dihydroxy-4-[(phosphonatooxy)methyl]cyclopentyl]-3H,4H-pyrrolo[2,3-d]pyrimidin-4-yl}amino)butanedioate
  succinylo-toyocamycin phosphate synthase, rxn22470; EC 6.3.4.-; MetaCyc RXN-12152
ATP + NH3 + XMP => PPi + AMP + 2 H+ + GMP
  Xanthosine-5'-phosphate:ammonia ligase (AMP-forming), rxn00916; EC 6.3.4.1, 6.3.5.2; KEGG R01230; MetaCyc GMP-SYN-NH3-RXN; BiGG GMPS; Rhea 18301, 18302, 18303, 18304; also called GMP synthase; GMP synthetase; XMP aminase; Xanthosine-5'-phosphate--ammonia ligase
ATP + NH3 + XMP => PPi + AMP + 2 H+ + GMP
  GMP synthetase, rxn27919; EC 6.3.4.1, 6.3.5.2; KEGG R01230; MetaCyc GMP-SYN-NH3-RXN; BiGG GMPS; Rhea 18301, 18302, 18303, 18304; also called GMP synthase; XMP aminase; Xanthosine-5'-phosphate--ammonia ligase; Xanthosine-5'-phosphate:ammonia ligase (AMP-forming); obsolete duplicate of rxn00916, rxn30076, rxn35441
ATP + NH3 + XMP => PPi + AMP + 2 H+ + GMP
  GMP synthase, rxn30076; EC 6.3.4.1, 6.3.5.2; KEGG R01230; MetaCyc GMP-SYN-NH3-RXN; BiGG GMPS; Rhea 18301, 18302, 18303, 18304; also called GMP synthetase; XMP aminase; Xanthosine-5'-phosphate--ammonia ligase; Xanthosine-5'-phosphate:ammonia ligase (AMP-forming); obsolete duplicate of rxn00916, rxn27919, rxn35441
ATP + NH3 + XMP => PPi + AMP + 2 H+ + GMP
  GMP synthase, mitochondria, rxn35441; EC 6.3.4.1, 6.3.5.2; KEGG R01230; MetaCyc GMP-SYN-NH3-RXN; BiGG GMPS; Rhea 18301, 18302, 18303, 18304; also called GMP synthase; GMP synthetase; XMP aminase; Xanthosine-5'-phosphate--ammonia ligase; obsolete duplicate of rxn00916, rxn27919, rxn30076
ATP + NH3 + UTP <=> ADP + Phosphate + CTP + 2 H+
  UTP:ammonia ligase (ADP-forming), rxn00410; EC 6.3.4.2; dG'0 -1.1 +/- 0.7 kcal/mol (eQuilibrator); KEGG R00571; MetaCyc RXN-14325; BiGG CTPS1, URA7_2, URA8_2; Rhea 16597, 16598, 16599, 16600; also called CTP synthase (NH3); CTP synthase 1; CTPsynthase-NH3; UTP:ammonia ligase(ADP-forming)
H2O + ATP + L-Glutamine + UTP <=> ADP + Phosphate + L-Glutamate + CTP + 2 H+
  UTP:L-glutamine amido-ligase (ADP-forming), rxn00412; EC 6.3.4.2; dG'0 -5.6 +/- 0.7 kcal/mol (eQuilibrator); KEGG R00573; MetaCyc CTPSYN-RXN; BiGG CTPS2, URA7_1, URA8_1; Rhea 26426, 26427, 26428, 26429; also called CTP synthase; CTP synthase (glutamine); CTP synthetase; UTP--ammonia ligase
H2O + ATP + L-Glutamine + UTP <=> ADP + Phosphate + L-Glutamate + CTP + 2 H+
  CTP synthase, rxn11276; EC 6.3.4.2; dG'0 -5.6 +/- 0.7 kcal/mol (eQuilibrator); KEGG R00573; MetaCyc CTPSYN-RXN; BiGG CTPS2, URA7_1, URA8_1; Rhea 26426, 26427, 26428, 26429; also called CTP synthase (glutamine); CTP synthetase; UTP--ammonia ligase; UTP-ammonia ligase; obsolete duplicate of rxn00412, rxn27771, rxn33242
H2O + ATP + L-Glutamine + UTP <=> ADP + Phosphate + L-Glutamate + CTP + 2 H+
  CTP synthetase, rxn27771; EC 6.3.4.2; dG'0 -5.6 +/- 0.7 kcal/mol (eQuilibrator); KEGG R00573; MetaCyc CTPSYN-RXN; BiGG CTPS2, URA7_1, URA8_1; Rhea 26426, 26427, 26428, 26429; also called CTP synthase; CTP synthase (glutamine); UTP--ammonia ligase; UTP-ammonia ligase; obsolete duplicate of rxn00412, rxn11276, rxn33242
ATP + NH3 + UTP <=> ADP + Phosphate + CTP + 2 H+
  CTP synthase (NH3), rxn30073; EC 6.3.4.2; dG'0 -1.1 +/- 0.7 kcal/mol (eQuilibrator); KEGG R00571; MetaCyc RXN-14325; BiGG CTPS1, URA7_2, URA8_2; Rhea 16597, 16598, 16599, 16600; also called CTP synthase 1; CTPsynthase-NH3; UTP:ammonia ligase (ADP-forming); UTP:ammonia ligase(ADP-forming); obsolete duplicate of rxn00410, rxn32019, rxn32058
ATP + NH3 + UTP <=> ADP + Phosphate + CTP + 2 H+
  UTP:ammonia ligase (ADP-forming), rxn32019; EC 6.3.4.2; dG'0 -1.1 +/- 0.7 kcal/mol (eQuilibrator); KEGG R00571; MetaCyc RXN-14325; BiGG CTPS1, URA7_2, URA8_2; Rhea 16597, 16598, 16599, 16600; also called CTP synthase (NH3); CTP synthase 1; CTPsynthase-NH3; UTP:ammonia ligase(ADP-forming); obsolete duplicate of rxn00410, rxn30073, rxn32058
ATP + NH3 + UTP <=> ADP + Phosphate + CTP + 2 H+
  UTP:ammonia ligase (ADP-forming), rxn32058; EC 6.3.4.2; dG'0 -1.1 +/- 0.7 kcal/mol (eQuilibrator); KEGG R00571; MetaCyc RXN-14325; BiGG CTPS1, URA7_2, URA8_2; Rhea 16597, 16598, 16599, 16600; also called CTP synthase (NH3); CTP synthase 1; CTPsynthase-NH3; UTP:ammonia ligase(ADP-forming); obsolete duplicate of rxn00410, rxn30073, rxn32019
H2O + ATP + L-Glutamine + UTP <=> ADP + Phosphate + L-Glutamate + CTP + 2 H+
  CTP synthase, rxn33242; EC 6.3.4.2; dG'0 -5.6 +/- 0.7 kcal/mol (eQuilibrator); KEGG R00573; MetaCyc CTPSYN-RXN; BiGG CTPS2, URA7_1, URA8_1; Rhea 26426, 26427, 26428, 26429; also called CTP synthase (glutamine); CTP synthetase; UTP--ammonia ligase; UTP-ammonia ligase; obsolete duplicate of rxn00412, rxn11276, rxn27771
ATP + Formate + Tetrahydrofolate <=> ADP + Phosphate + 10-Formyltetrahydrofolate
  Formate:tetrahydrofolate ligase (ADP-forming), rxn00690; EC 6.3.4.3; dG'0 -2.3 +/- 0.0 kcal/mol (openTECR); KEGG R00943; MetaCyc FORMATETHFLIG-RXN; BiGG ADE3_2, FTHFL, FTHFLi, FTHFLm, FTHFLmi, MIS1_2; Rhea 20221, 20222, 20223, 20224; also called 10-formyltetrahydrofolate synthetase; Formate--tetrahydrofolate ligase; Formyltetrahydrofolate synthetase; formate-tetrahydrofolate ligase
ADP + Phosphate + FORMYL-THF-GLU-N <=> ATP + Formate + THF-GLU-N
  RXN-6283.c, rxn24148; EC 6.3.4.3; MetaCyc RXN-6283
ATP + Formate + Tetrahydrofolate <=> ADP + Phosphate + 10-Formyltetrahydrofolate
  Formyltetrahydrofolate synthetase, rxn30159; EC 6.3.4.3; dG'0 -2.3 +/- 0.0 kcal/mol (openTECR); KEGG R00943; MetaCyc FORMATETHFLIG-RXN; BiGG ADE3_2, FTHFL, FTHFLi, FTHFLm, FTHFLmi, MIS1_2; Rhea 20221, 20222, 20223, 20224; also called 10-formyltetrahydrofolate synthetase; Formate--tetrahydrofolate ligase; Formate:tetrahydrofolate ligase (ADP-forming); formate-tetrahydrofolate ligase; obsolete duplicate of rxn00690, rxn31923
ATP + Formate + Tetrahydrofolate <=> ADP + Phosphate + 10-Formyltetrahydrofolate
  Formate--tetrahydrofolate ligase, rxn31923; EC 6.3.4.3; dG'0 -2.3 +/- 0.0 kcal/mol (openTECR); KEGG R00943; MetaCyc FORMATETHFLIG-RXN; BiGG ADE3_2, FTHFL, FTHFLi, FTHFLm, FTHFLmi, MIS1_2; Rhea 20221, 20222, 20223, 20224; also called 10-formyltetrahydrofolate synthetase; Formate:tetrahydrofolate ligase (ADP-forming); Formyltetrahydrofolate synthetase; formate-tetrahydrofolate ligase; obsolete duplicate of rxn00690, rxn30159
ATP + Formate + THF-GLU-N <=> ADP + Phosphate
  unnamed reaction, rxn46861; EC 6.3.4.3; MetaCyc FORMATETHFLIG-RXN; not balanced as written (MI:C:-20/H:-21/N:-7/O:-6/R:-1|CI:1)
GTP + L-Aspartate + IMP <=> Phosphate + GDP + 2 H+ + Adenylosuccinate
  IMP:L-aspartate ligase (GDP-forming), rxn00838; EC 6.3.4.4; dG'0 -0.7 +/- 0.0 kcal/mol (openTECR); KEGG R01135; MetaCyc ADENYLOSUCCINATE-SYNTHASE-RXN; BiGG ADE12, ADSS, ADSS_i; also called IMP-aspartate ligase; adenylosuccinate synthase; adenylosuccinate synthetase; adenylosuccinatesynthase
GTP + L-Aspartate + IMP <=> Phosphate + GDP + 2 H+ + Adenylosuccinate
  ADENYLOSUCCINATE-SYNTHASE-RXN.d, rxn27686; EC 6.3.4.4; dG'0 -0.7 +/- 0.0 kcal/mol (openTECR); KEGG R01135; MetaCyc ADENYLOSUCCINATE-SYNTHASE-RXN; BiGG ADE12, ADSS, ADSS_i; also called IMP-aspartate ligase; IMP:L-aspartate ligase (GDP-forming); adenylosuccinate synthase; adenylosuccinate synthetase; obsolete duplicate of rxn00838
GTP + IMP + Aspartate <=> Phosphate + GDP + 2 H+ + Adenylosuccinate
  Adenylosuccinate Synthase, rxn34059; EC 6.3.4.4; dG'0 -0.7 +/- 0.0 kcal/mol (openTECR)
ATP + L-Aspartate + Citrulline <=> PPi + AMP + H+ + L-Argininosuccinate
  L-Citrulline:L-aspartate ligase (AMP-forming), rxn01434; EC 6.3.4.5; dG'0 -1.4 +/- 1.8 kcal/mol (openTECR); KEGG R01954; MetaCyc ARGSUCCINSYN-RXN; Rhea 10932, 10933, 10934, 10935; also called ARGSS; arginine succinate synthetase; argininosuccinate synthase; argininosuccinate synthase, reversible
ATP + L-Aspartate + O-ureidohomoserine <=> PPi + AMP + H+ + canavaninosuccinate
  RXN-10.c, rxn20795; EC 6.3.4.5; MetaCyc RXN-10
ATP + L-Aspartate + O-ureidohomoserine <=> PPi + AMP + H+ + canavaninosuccinate
  RXN-10.d, rxn20796; EC 6.3.4.5; MetaCyc RXN-10; obsolete duplicate of rxn20795
ATP + L-Aspartate + Citrulline <=> PPi + AMP + H+ + L-Argininosuccinate
  ARGSUCCINSYN-RXN.d, rxn27717; EC 6.3.4.5; dG'0 -1.4 +/- 1.8 kcal/mol (openTECR); KEGG R01954; MetaCyc ARGSUCCINSYN-RXN; Rhea 10932, 10933, 10934, 10935; also called ARGSS; L-Citrulline:L-aspartate ligase (AMP-forming); L-citrulline:L-aspartate ligase (AMP-forming); arginine succinate synthetase; obsolete duplicate of rxn01434
ATP + L-Aspartate + Citrulline <=> PPi + AMP + H+ + N(omega)-(L-Arginino)succinate
  argininosuccinate synthase, rxn29991; EC 6.3.4.5; BiGG ARG1, ARGSS, ARGSSr
ATP + Citrulline + Aspartate <=> PPi + AMP + Arginosuccinate
  Arginosuccinate Synthase, rxn33988; EC 6.3.4.5; not balanced as written (CPDFORMERROR)
ATP + Urea + H2CO3 <=> ADP + Phosphate + H+ + Allophanate
  Urea:carbon-dioxide ligase (ADP-forming), rxn00560; EC 6.3.4.6; KEGG R00774; BiGG UREASE; Rhea 20896, 20897, 20898, 20899; also called urea carboxylase
H2O + ATP + CO2 + Urea <=> ADP + Phosphate + 2 H+ + Allophanate
  urea carboxylase, rxn12897; EC 6.3.4.6; MetaCyc UREA-CARBOXYLASE-RXN; BiGG DUR1_1; also called ATP-urea amidolyase; UALase; UCA; urea amidolyase
ATP + Urea + H2CO3 <=> ADP + Phosphate + H+ + Allophanate
  urea carboxylase, mitochondria, rxn35318; EC 6.3.4.6; KEGG R00774; BiGG UREASE; Rhea 20896, 20897, 20898, 20899; also called Urea:carbon-dioxide ligase (ADP-forming); urea carboxylase; obsolete duplicate of rxn00560
ATP + NH3 + ribose-5-phosphate <=> ADP + Phosphate + H+ + 5-Phosphoribosylamine
  Ribose-5-phosphate:ammonia ligase (ADP-forming), rxn00774; EC 6.3.4.7; dG'0 -7.6 +/- 0.6 kcal/mol (eQuilibrator); KEGG R01053; MetaCyc RIBOSE-5-PHOSPHATE--AMMONIA-LIGASE-RXN; Rhea 13777, 13778, 13779, 13780; also called 5-phosphoribosylamine synthetase; ammonia-ribose 5-phosphate aminotransferase; ribose 5-phosphate aminotransferase; ribose-5-phosphate-ammonia ligase
ATP + NH3 + alpha-D-Ribose 5-phosphate <=> ADP + Phosphate + H+ + 5-Phosphoribosylamine
  Ribose-5-phosphate:ammonia ligase (ADP-forming), rxn15112; EC 6.3.4.7; dG'0 -7.6 +/- 0.5 kcal/mol (eQuilibrator); KEGG R01053
H2O + ATP + PRPP + 4-Imidazoleacetate => ADP + Phosphate + PPi + 1-(5-Phosphoribosyl)imidazole-4-acetate
  Imidazole-4-acetate:5-phosphoribosyl-diphosphate ligase (ADP- and pyrophosphate- forming), rxn02855; EC 6.3.4.8; dG'0 -14.6 +/- 0.7 kcal/mol (eQuilibrator); KEGG R04068; MetaCyc 6.3.4.8-RXN; also called 5-phosphoribosylimidazoleacetate synthetase; Imidazole-4-acetate:5-phosphoribosyl-diphosphate ligase (ADP- and; imidazoleacetate-phosphoribosyldiphosphate ligase; imidazoleacetate:5-phosphoribosyl-diphosphate ligase (ADP- and diphosphate-forming); not balanced as written (MI:-:3/H:-2|CI:-2)
H2O + ATP + PRPP + 4-Imidazoleacetate => ADP + Phosphate + PPi + 1-(5-Phosphoribosyl)imidazole-4-acetate
  imidazoleacetate-phosphoribosyldiphosphate ligase, rxn19011; EC 6.3.4.8; dG'0 -14.6 +/- 0.7 kcal/mol (eQuilibrator); KEGG R04068; MetaCyc 6.3.4.8-RXN; also called 5-phosphoribosylimidazoleacetate synthetase; Imidazole-4-acetate:5-phosphoribosyl-diphosphate ligase (ADP- and; Imidazole-4-acetate:5-phosphoribosyl-diphosphate ligase (ADP- and pyrophosphate- forming); imidazoleacetate:5-phosphoribosyl-diphosphate ligase (ADP- and diphosphate-forming); not balanced as written (MI:-:3/H:-2|CI:-2); obsolete duplicate of rxn02855
ATP + BIOT + Apo-[methylmalonyl-CoA-carboxyltransferase] <=> PPi + AMP + H+ + Holo-[methylmalonyl-CoA-carboxyltransferase]
  Biotin:apo[methylmalonyl-CoA:pyruvate carboxyltransferase] ligase (AMP-forming), rxn06727; EC 6.3.4.9; KEGG R04563; Rhea 23668, 23669, 23670, 23671; also called (AMP-forming); Biotin:apo[methylmalonyl-CoA:pyruvate carboxyltransferase] ligase
ATP + BIOT + apo-Transcarboxylases <=> PPi + AMP + holo-Transcarboxylases
  biotin-methylmalonyl coenzyme A carboxyltransferase synthetase, rxn19012; EC 6.3.4.9; MetaCyc 6.3.4.9-RXN; also called biotin-[methylmalonyl-CoA-carboxyltransferase] ligase; biotin-[methylmalonyl-CoA-carboxyltransferase] synthetase; biotin-[methylmalonyl-CoA-carboxytransferase] ligase; biotin-transcarboxylase synthetase; not balanced as written (CPDFORMERROR)
ATP + BIOT + Apo-[propionyl-CoA-carboxylase (ATP-hydrolysing)] <=> PPi + AMP + H+ + Holo-[propionyl-CoA-carboxylase (ATP-hydrolysing)]
  Biotin:apo-[propionyl-CoA:carbon-dioxide ligase (ADP-forming)], rxn06734; EC 6.3.4.10; KEGG R04582; Rhea 11204, 11205, 11206, 11207
Biotinyl-5-AMP + Apo-[carboxylase] <=> AMP + 2 H+ + Holo-[carboxylase]
  Biotinyl-5'-AMP:apo-[carboxylase] ligase (AMP-forming), rxn06864; EC 6.3.4.10, 6.3.4.11, 6.3.4.15, 6.3.4.9; KEGG R05145
ATP + BIOT + Apo-Propionyl-CoA-CO2-ligases <=> PPi + AMP + H+ + Propionyl-CoA-CO2-ligases
  biotin-[propionyl-CoA-carboxylase (ATP-hydrolysing)] ligase, rxn19008; EC 6.3.4.10; MetaCyc 6.3.4.10-RXN; also called biotin-[propionyl-CoA-carboxylase (ATP-hydrolysing)] synthetase; biotin-propionyl coenzyme A carboxylase synthetase; biotin:apo-[propanoyl-CoA:carbon-dioxide ligase (ADP-forming)] ligase (AMP-forming); propionyl coenzyme A holocarboxylase synthetase
ATP + BIOT + Apo-[methylcrotonoyl-CoA-carboxylase] <=> PPi + AMP + H+ + Holo-[methylcrotonoyl-CoA-carboxylase]
  Biotin:apo-[3-methylcrotonoyl-CoA:carbon-dioxide ligase (ADP-forming)] ligase (AMP-forming), rxn06742; EC 6.3.4.11; KEGG R04604; MetaCyc 6.3.4.11-RXN; Rhea 24376, 24377, 24378, 24379; also called (ADP-forming)] ligase (AMP-forming); Biotin:apo-[3-methylcrotonoyl-CoA:carbon-dioxide ligase; beta-methylcrotonyl coenzyme A holocarboxylase synthetase; biotin-[methylcrotonoyl-CoA-carboxylase] ligase
ATP + BIOT + Apo-[methylcrotonoyl-CoA-carboxylase] <=> PPi + AMP + H+ + Holo-[methylcrotonoyl-CoA-carboxylase]
  biotin-[methylcrotonoyl-CoA-carboxylase] ligase, rxn19009; EC 6.3.4.11; KEGG R04604; MetaCyc 6.3.4.11-RXN; Rhea 24376, 24377, 24378, 24379; also called (ADP-forming)] ligase (AMP-forming); Biotin:apo-[3-methylcrotonoyl-CoA:carbon-dioxide ligase; Biotin:apo-[3-methylcrotonoyl-CoA:carbon-dioxide ligase (ADP-forming)] ligase (AMP-forming); beta-methylcrotonyl coenzyme A holocarboxylase synthetase; obsolete duplicate of rxn06742
ATP + BIOT + BCCP-monomers <=> PPi + AMP + H+ + Biotinylated-MadF-Proteins
  unnamed reaction, rxn42138; EC 6.3.4.11; MetaCyc 6.3.4.11-RXN, BIOTINLIG-RXN
ATP + L-Glutamate + Methanamine <=> ADP + Phosphate + H+ + N5-Methyl-L-glutamine
  L-Glutamate:methylamine ligase (ADP-forming), rxn01159; EC 6.3.4.12; KEGG R01585; MetaCyc GLUTAMATE--METHYLAMINE-LIGASE-RXN; Rhea 17117, 17118, 17119, 17120; also called gamma-glutamylmethylamide synthetase; glutamate-methylamine ligase
ATP + Glycine + 5-Phosphoribosylamine <=> ADP + Phosphate + H+ + GAR
  5-Phospho-D-ribosylamine:glycine ligase (ADP-forming), rxn02895; EC 6.3.4.13; dG'0 -3.8 +/- 0.6 kcal/mol (eQuilibrator); KEGG R04144; MetaCyc GLYRIBONUCSYN-RXN; BiGG ADE5_7_1, PRAGS, PRAGSr; Rhea 17453, 17454, 17455, 17456; also called 2-amino-N-ribosylacetamide 5'-phosphate kinosynthase; 5'-phosphoribosylglycinamide synthetase; GAR; GAR synthetase
ATP + Glycine + 5-Phosphoribosylamine <=> ADP + Phosphate + H+ + GAR
  Phosphoribosylglycinamide synthetase, rxn27916; EC 6.3.4.13; dG'0 -3.8 +/- 0.6 kcal/mol (eQuilibrator); KEGG R04144; MetaCyc GLYRIBONUCSYN-RXN; BiGG ADE5_7_1, PRAGS, PRAGSr; Rhea 17453, 17454, 17455, 17456; also called 2-amino-N-ribosylacetamide 5'-phosphate kinosynthase; 5'-phosphoribosylglycinamide synthetase; 5-Phospho-D-ribosylamine:glycine ligase (ADP-forming); 5-phospho-D-ribosylamine:glycine ligase (ADP-forming); obsolete duplicate of rxn02895
ATP + Glycine + 5-Phosphoribosylamine <=> ADP + Phosphate + 5-Phospho-D-Ribosyl-Glycinemide
  Phosphoribosylamine-glycine Ligase, rxn34052; EC 6.3.4.13; not balanced as written (CPDFORMERROR)
ATP + H2CO3 + Holo-[carboxylase] <=> ADP + Phosphate + H+ + Carboxybiotin-carboxyl-carrier protein
  biotin-carboxyl-carrier-protein:carbon-dioxide ligase (ADP-forming), rxn06672; EC 6.3.4.14; KEGG R04385; BiGG BTNC; also called biotin carboxylase
ATP + H2CO3 + BCCP-dimers <=> ADP + Phosphate + H+ + Carboxybiotin-BCCP
  biotin-carboxyl-carrier-protein:carbon-dioxide ligase (ADP-forming), rxn19235; EC 6.3.4.14; MetaCyc BIOTIN-CARBOXYL-RXN; also called biotin carboxylase; biotin carboxylase (component of acetyl CoA carboxylase); not balanced as written (CPDFORMERROR)
ATP + CO2 + BCCP-dimers <=> ADP + Phosphate + Carboxybiotin-BCCP
  Biotin carboxylase, rxn27736; EC 6.3.4.14; not balanced as written (CPDFORMERROR)
ATP + H2CO3 + Holo-[carboxylase] <=> 3 ADP + Phosphate + Carboxybiotin-carboxyl-carrier protein
  biotin-carboxyl-carrier-protein:carbon-dioxide ligase (ADP-forming), rxn31681; EC 6.3.4.14; not balanced as written (MI:C:20/H:23/N:10/O:20/P:4|CI:-7)
ATP + H2CO3 + Holo-[carboxylase] <=> ADP + Phosphate + H+ + Carboxybiotin-carboxyl-carrier protein
  biotin carboxylase, rxn34708; EC 6.3.4.14; KEGG R04385; BiGG BTNC; also called biotin-carboxyl-carrier-protein:carbon-dioxide ligase (ADP-forming); obsolete duplicate of rxn06672
ATP + H2CO3 + biotin-L-lysine-in-BCCP-dimers <=> ADP + Phosphate + H+
  unnamed reaction, rxn46233; EC 6.3.4.14; MetaCyc BIOTIN-CARBOXYL-RXN; not balanced as written (MI:C:-33/H:-53/N:-8/O:-8/R:-4/S:-2|CI:-1)
ATP + BIOT + Apo-[acetyl-CoA carboxylase] <=> PPi + AMP + H+ + Holo-[acetyl-CoA carboxylase]
  Biotin:apo-[acetyl-CoA:carbondioxide ligase (ADP-forming)] ligase (AMP-forming), rxn06726; EC 6.3.4.15; KEGG R04562; also called (AMP-forming); Biotin:apo-[acetyl-CoA:carbondioxide ligase (ADP-forming)] ligase
ATP + BIOT + BCCP-monomers <=> PPi + AMP + BCCP-biotin-monomers
  acetyl CoA holocarboxylase synthetase, rxn19236; EC 6.3.4.15; MetaCyc BIOTINLIG-RXN; also called Biotin holoenzyme synthetase; HCS; acetyl coenzyme A holocarboxylase synthetase; biotin-[acetyl coenzyme A carboxylase] synthetase; not balanced as written (CPDFORMERROR)
ATP + BIOT + BCCP-monomers <=> PPi + AMP + BCCP-biotin-monomers
  acetyl CoA holocarboxylase synthetase, rxn19237; EC 6.3.4.15; MetaCyc BIOTINLIG-RXN; also called Biotin holoenzyme synthetase; HCS; acetyl coenzyme A holocarboxylase synthetase; biotin-[acetyl coenzyme A carboxylase] synthetase; not balanced as written (CPDFORMERROR); obsolete duplicate of rxn19236
ATP + H+ + BIOT <=> PPi + bio-5'-AMP
  unnamed reaction, rxn47090; EC 6.3.4.15; MetaCyc RXN0-7192
H2O + 2 ATP + CO2 + NH3 <=> 2 ADP + Phosphate + 3 H+ + Carbamoylphosphate
  Carbon-dioxide:ammonia ligase (ADP-forming,carbamate-phosphorylating), rxn00113; EC 6.3.4.16, 6.3.4.16-; KEGG R00149; MetaCyc 6.3.4.16-RXN; Rhea 10624, 10625, 10626, 10627; also called (ADP-forming,carbamate-phosphorylating); Carbon-dioxide:ammonia ligase; carbamoyl-phosphate synthase (ammonia); carbamoylphosphate synthase
2 ATP + NH3 + H2CO3 <=> 2 ADP + Phosphate + 2 H+ + Carbamoylphosphate
  R07641, rxn07456; EC 6.3.4.16, 6.3.5.5; dG'0 0.4 +/- 0.7 kcal/mol (eQuilibrator); KEGG R07641; MetaCyc RXN-13202, RXN-22735; Rhea 18029, 18030, 18031, 18032; also called carbamoyl-phosphate synthase
H2O + 2 ATP + CO2 + NH3 <=> 2 ADP + Phosphate + 3 H+ + Carbamoylphosphate
  carbon-dioxide:ammonia ligase (ADP-forming, carbamate-phosphorylating), rxn19010; EC 6.3.4.16, 6.3.4.16-; KEGG R00149; MetaCyc 6.3.4.16-RXN; Rhea 10624, 10625, 10626, 10627; also called (ADP-forming,carbamate-phosphorylating); Carbon-dioxide:ammonia ligase; Carbon-dioxide:ammonia ligase (ADP-forming,carbamate-phosphorylating); carbamoyl-phosphate synthase (ammonia); obsolete duplicate of rxn00113, rxn30592, rxn31319, rxn35314, rxn38000
H2O + 2 ATP + CO2 + NH3 <=> 2 ADP + Phosphate + 3 H+ + Carbamoylphosphate
  6.3.4.16-RXN, rxn30592; EC 6.3.4.16, 6.3.4.16-; KEGG R00149; MetaCyc 6.3.4.16-RXN; Rhea 10624, 10625, 10626, 10627; also called (ADP-forming,carbamate-phosphorylating); Carbon-dioxide:ammonia ligase; Carbon-dioxide:ammonia ligase (ADP-forming,carbamate-phosphorylating); carbamoyl-phosphate synthase (ammonia); obsolete duplicate of rxn00113, rxn19010, rxn31319, rxn35314, rxn38000
H2O + 2 ATP + CO2 + NH3 <=> 2 ADP + Phosphate + 3 H+ + Carbamoylphosphate
  6.3.4.16-RXN.d, rxn31319; EC 6.3.4.16, 6.3.4.16-; KEGG R00149; MetaCyc 6.3.4.16-RXN; Rhea 10624, 10625, 10626, 10627; also called (ADP-forming,carbamate-phosphorylating); Carbon-dioxide:ammonia ligase; Carbon-dioxide:ammonia ligase (ADP-forming,carbamate-phosphorylating); carbamoyl-phosphate synthase (ammonia); obsolete duplicate of rxn00113, rxn19010, rxn30592, rxn35314, rxn38000
H2O + 2 ATP + CO2 + NH3 <=> 2 ADP + Phosphate + 3 H+ + Carbamoylphosphate
  carbamoyl-phosphate synthase (ammonia), rxn35314; EC 6.3.4.16, 6.3.4.16-; KEGG R00149; MetaCyc 6.3.4.16-RXN; Rhea 10624, 10625, 10626, 10627; also called (ADP-forming,carbamate-phosphorylating); Carbon-dioxide:ammonia ligase; Carbon-dioxide:ammonia ligase (ADP-forming,carbamate-phosphorylating); carbamoylphosphate synthase; obsolete duplicate of rxn00113, rxn19010, rxn30592, rxn31319, rxn38000
H2O + 2 ATP + CO2 + NH3 <=> 2 ADP + Phosphate + 3 H+ + Carbamoylphosphate
  6.3.4.16-RXN.w, rxn38000; EC 6.3.4.16, 6.3.4.16-; KEGG R00149; MetaCyc 6.3.4.16-RXN; Rhea 10624, 10625, 10626, 10627; also called (ADP-forming,carbamate-phosphorylating); Carbon-dioxide:ammonia ligase; Carbon-dioxide:ammonia ligase (ADP-forming,carbamate-phosphorylating); carbamoyl-phosphate synthase (ammonia); obsolete duplicate of rxn00113, rxn19010, rxn30592, rxn31319, rxn35314
ATP + Formate + Dihydrofolate <=> ADP + Phosphate + 10-Formyldihydrofolate
  Formate:dihydrofolate ligase (ADP-forming), rxn01604; EC 6.3.4.17; KEGG R02238; Rhea 24328, 24329, 24330, 24331
ATP + Formate + Dihydrofolate <=> ADP + Phosphate + 10-Formyldihydrofolates
  formyl dihydrofolate synthase, rxn19715; EC 6.3.4.17; MetaCyc FORMATE--DIHYDROFOLATE-LIGASE-RXN; also called dihydrofolate formyltransferase; formate-dihydrofolate ligase; formate:dihydrofolate ligase (ADP-forming); formyltransferase, dihydrofolate
ATP + Formate + DIHYDROFOLATE-GLU-N <=> ADP + Phosphate
  unnamed reaction, rxn47184; EC 6.3.4.17; MetaCyc FORMATE--DIHYDROFOLATE-LIGASE-RXN; not balanced as written (MI:C:-20/H:-19/N:-7/O:-6/R:-1|CI:1)
ATP + H2CO3 + AIR <=> ADP + Phosphate + 2 H+ + 5-phosphoribosyl-5-carboxyaminoimidazole
  5-amino-1-(5-phospho-D-ribosyl)imidazole:carbon-dioxide ligase (ADP-forming), rxn05114; EC 6.3.4.18; KEGG R07404; MetaCyc RXN0-742; BiGG AIRC2, AIRC2r; Rhea 19317, 19318, 19319, 19320; also called 5-(carboxyamino)imidazole ribonucleotide synthase; 5-amino-1-(5-phospho-D-ribosyl)imidazole:carbon-dioxide ligase; N5-CAIR synthetase; N5-carboxyaminoimidazole ribonucleotide synthetase
ATP + L-Lysine + [tRNA(Ile2)]-cytidine34 <=> H2O + PPi + AMP + [tRNA(Ile2)]-lysidine34
  L-lysine:[tRNA(Ile2)]-cytidine34 ligase (AMP-forming), rxn16439; EC 6.3.4.19; KEGG R09597; not balanced as written (MI:H:1/O:1|CI:-1)
ATP + L-Lysine + tRNA-Ile2 <=> PPi + AMP + 2 H+ + Lysidine-tRNA-Ile2
  isoleucine-specific transfer ribonucleate lysidine synthetase, rxn23756; EC 6.3.4.19; MetaCyc RXN-1961; also called L-lysine:[tRNAIle2]-cytidine34 ligase (AMP-forming); TilS; mesJ (gene name); tRNAIle-lysidine synthetase; not balanced as written (CPDFORMERROR)
ATP + L-Lysine + 16S-rRNA-cytidine1402 <=> PPi + AMP + H+ + Lysidine-tRNA-Ile2
  unnamed reaction, rxn41261; EC 6.3.4.19; MetaCyc RXN-1961
ATP + NH3 + 7-Carboxy-7-carbaguanine => H2O + ADP + Phosphate + H+ + 7-Cyano-7-deazaguanine
  7-carboxy-7-carbaguanine:ammonia ligase (ADP-forming), rxn16824; EC 6.3.4.20; KEGG R09978; MetaCyc RXN-12093; Rhea 27982, 27983, 27984, 27985; also called 7-cyano-7-carbaguanine synthase; 7-cyano-7-deazaguanine synthase; QueC; preQ(0) synthase
H2O + ATP + Agmatine + [tRNA(Ile2)]-cytidine34 <=> 2 Phosphate + AMP + 2 H+ + [tRNA(Ile2)]-2-agmatinylcytidine34
  agmatine:[tRNA(Ile2)]-cytidine34 ligase, rxn40281; EC 6.3.4.22; KEGG R10496
H2O + ATP + Agmatine + 16S-rRNA-cytidine1402 <=> 2 Phosphate + AMP + 2 H+ + agmatinylcytidine34-tRNA-Ile2
  unnamed reaction, rxn48085; EC 6.3.4.22; MetaCyc RXN-14344
ATP + L-Glutamate + Tyramine <=> ADP + Phosphate + H+ + gamma-glutamyltyramine
  unnamed reaction, rxn47516; EC 6.3.4.24; dG'0 -2.4 +/- 0.7 kcal/mol (eQuilibrator); MetaCyc RXN-15947; Rhea 43544, 43545, 43546, 43547